Protein: Sting1 (stimulator of interferon response cGAMP interactor 1)
Species: Mus musculus
Database: PhosphoSitePlus regulatory sites
Protein type: Apoptosis; Endoplasmic reticulum; Membrane protein, integral; Membrane protein, multi-pass; Mitochondrial
UniProt: Q3TBT3

Modified sites with a known effect (4):
- K235 ubiquitylation: NIDRAGIkNRVYSNS | function: molecular association, regulation; ubiquitination; intracellular localization | process: signaling pathway regulation | note: Stimulator of interferon (IFN) genes, STING translocation from the ER to the Golg, downstream IFN signaling pathways, immune response from DNA virus infection | PMID 37955227
- K288 ubiquitylation: EDRLEQAkLFCRTLE | domain TMEM173 | function: protein degradation; ubiquitination | PMID 36918692
- K337 sumoylation: RHIRQEEkEEVTMNA | function: activity, induced; protein stabilization | protein binding: STING (induced) | note: regulates the stability of activated cGas; K337 of Sting promotes its stability, activation, oligomerization,  and Irf3 recruitment. | PMID 27637147
- S365 phosphorylation: QEPRLLIsGMDQPLP | process: carcinogenesis, inhibited; cell growth, inhibited; transcription, induced; transcription, inhibited; transcription, altered; signaling pathway regulation | PMID 30135079; 33785602; 34901991; 35613599; 36252040; 37581614
